AFF2 (AF4/FMR2 family, member 2)
Signalling relations curated in SPIKE. Organism: Homo sapiens.

Upstream: CREB1 activates (+) AFF2 by transcription regulation. CREB1 TF target genes [Sherman 2010, PMID 20864035]
Interacts with: CRK [PMID 17474147]; NCK1 [PMID 17474147]; GRB2 [PMID 17474147]; AHSA1 [PMID 17474147]; PLCG1 [PMID 17474147]